Category: CysLTs
Organism: Homo sapiens
Source: CellChatDB complex, pathway

Members (4):
CYSLTR1, CYSLTR2, LTB4R, LTB4R2